Doxribtimine (USAN/INN)
KEGG drug D12466

Properties
  Formula: C10H14N2O5
  Exact mass: 242.0903
  Mol weight: 242.23

Efficacy
  Methabolic disease therapeutic agent

Targets
  TK2

Pathways of the targets
  Pyrimidine metabolism (hsa00240)
  Drug metabolism - other enzymes (hsa00983)
  Nucleotide metabolism (hsa01232)

Classification
  Target-based classification of drugs > Enzymes > Transferases (EC2) > Phosphotransferase > TK2

Comment
  Treatment of thymidine kinase 2 deficiency
  Same as: C00214
  Product (mixture): D13205<US>

Cross-references
  CAS: 50-89-5
  PubChem: 497620879
  PDB-CCD: THM[PDBj]
